MNXR175313: arginyl-transfer ribonucleate-protein transferase

Reaction: an L-arginyl-[tRNAArg] + General-Protein-Substrates = Protein-L-Arginines + a tRNAArg
Not balanced or not checked.
EC numbers: 2.3.2.8 (arginyltransferase)

The same reaction in each source database:
- ModelSEED rxn19183 (arginyl-transfer ribonucleate-protein transferase; ARGINYLTRANSFERASE-RXN.c; L-arginyl-tRNA:protein arginyltransferase; arginine transferase; arginyl-tRNA protein transferase; arginyl-transfer ribonucleate-protein aminoacyltransferase; arginyltransferase): Charged-ARG-tRNAs + General-Protein-Substrates = ARG-tRNAs + Protein-L-Arginines
